Relations of Homo sapiens zymosterol intermediate 2 in Recon X, through Pathway Commons
The pairs below are inferred automatically from reactions and complexes. Any citations are for those, not for the pair itself.

zymosterol intermediate 2 is used to produce zymosterol [PMID 11969204, 12829805].